Compound: Oxpoconazole fumarate
KEGG compound C18572

Properties:
* Formula: (C19H24ClN3O2)2. C4H4O4
* Exact mass: 838.3224
* Mol weight: 839.80

Classification:
* Pesticides > Pesticides > Fungicides > Conazole fungicides

Cross-references:
* CAS: 174212-12-5
* PubChem: 124489246
* ChEBI: 81840
